UNC119B (Homo sapiens): relations recorded in Comparative Toxicogenomics Database
Gene-to-gene relations here were derived automatically, often by joining two papers through a shared chemical. They need not mean that one gene acts on the other.

UNC119B has its expression controlled by FGF2 [PMID 37664457].
UNC119B has its state changed by AQP7 [PMID 11972053, 32406909]; AQP9 [PMID 11972053, 19341753, 32406909]; AS3MT [PMID 28537708, 32406909]; CTSL [PMID 23968587, 32406909]; GSTO1 [PMID 16930657, 32406909]; PNP [PMID 12928150, 19248796, 32406909]; SLCO1B1 [PMID 16479312, 32406909].
UNC119B is affected by 2,3,7,8-tetrachlorodibenzodioxine [PMID 21570461, 22298810, 22574217, 24680724]; 2-palmitoylglycerol [PMID 37199045]; aflatoxin B1 [PMID 27153756]; arsenite(3-) [PMID 32406909]; butanal [PMID 26079696]; cadmium atom [PMID 35301059]; clothianidin [PMID 31626844]; copper(II) sulfate [PMID 19549813]; cyclosporin A [PMID 25562108]; diuron [PMID 35967413]; ethyl methanesulfonate [PMID 23649840]; leflunomide [PMID 28988120]; valproic acid [PMID 17292431, 25979313].
UNC119B is in a complex with G3BP1.